Glucoraphanin (cpd05331) in ModelSEED biochemistry

formula C12H22NO10S3, charge -1, mass 436.0; SMILES CS(=O)CCCC/C(=N/OS(=O)(=O)[O-])S[C@@H]1O[C@H](CO)[C@@H](O)[C@H](O)[C@H]1O; InChIKey GMMLNKINDDUDCF-BYNGITTOSA-M

Synonyms: 1-S-[(1Z)-5-(methylsulfinyl)-N-(sulfonatooxy)pentanimidoyl]-1-thio-beta-D-glucopyranose; 4-(methylsulfinyl)butyl-glucosinolate; 4-Methylsulfinylbutyl glucosinolate; 4-methylsulfinylbutyl glucosinolate; beta-D-Glucopyranose, 1-thio-, 1-(5-(methylsulfinyl)-N-(sulfooxy)pentanimidate); beta-D-glucopyranose, 1-thio-, 1-(5-(methylsulfinyl)-N-(sulfooxy)pentanimidate); glucopyranose, 1-thio-, 1-[5-(methylsulfinyl)valerohydroximate] NO-(hydrogen sulfate), beta-D-

KEGG C08419; MetaCyc CPDQT-280; ChEBI 5415

Formed in:
- O2 + 2 H+ + Glucoerucin => H2O + Glucoraphanin (rxn27060)
- NADPH + O2 + H+ + Glucoerucin => H2O + NADP + Glucoraphanin (rxn45613)
Consumed in:
- Glucoraphanin <=> 4-hydroxybutylglucosinolate (rxn27065)
- O2 + Glucoraphanin => H+ + Gluconapin + methanesulfonate (rxn27066, EC 1.14.11.M8)
- H2O + Glucoraphanin <=> D-Glucose + H+ + 2-[4-(methylsulfanyl)butyl]-sulfinylhydroximate-O-sulfate (rxn42104)